Srl (MGI:MGI:2146620)
Organism: Mus musculus
Type: Gene Ontology causal activity model

Annotated activities:
- Srl acts causally upstream of or within response to muscle activity involved in regulation of muscle adaptation [mutant phenotype: PMID 15998745]
- Srl acts causally upstream of or within store-operated calcium entry [mutant phenotype: PMID 15998745]